# AURKB+BIRC5+CDCA8+INCENP
Organism: Homo sapiens
Identifier: complex of O15392_Q53HL2_Q96GD4_Q9NQS7

Regulation collected from pathway and interaction resources:
1. H3C3 (Histone H3.1) activates AURKB+BIRC5+CDCA8+INCENP [SIGNOR; PMID 24413556]

Intercellular roles and location: intracellular